Left side:
- a ganglioside GD1alpha [α-Neu5Ac-(2→3)-β-D-Gal-(1→3)-[α-Neu5Ac-(2→6)]-β-D-GalNAc-(1→4)-β-D-Gal-(1→4)-β-D-Glc-Cer(2−)]: CHEBI:90246; formula C52H82N4O39R2, charge -2; SMILES [1*][C@@H](O)[C@H](CO[C@@H]1O[C@H](CO)[C@@H](O[C@@H]2O[C@H](CO)[C@H](O[C@@H]3O[C@H](CO[C@]4(C(=O)[O-])C[C@H](O)[C@@H](NC(C)=O)[C@H]([C@H](O)[C@H](O)CO)O4)[C@H](O)[C@H](O[C@@H]4O[C@H](CO)[C@H](O)[C@H](O[C@]5(C(=O)[O-])C[C@H](O)[C@@H](NC(C)=O)[C@H]([C@H](O)[C@H](O)CO)O5)[C@H]4O)[C@H]3NC(C)=O)[C@H](O)[C@H]2O)[C@H](O)[C@H]1O)NC([2*])=O
- CMP-N-acetyl-beta-neuraminate [CMP-N-acetyl-β-neuraminate(2−)]: CHEBI:57812; formula C20H29N4O16P, charge -2; SMILES CC(=O)N[C@H]1[C@H]([C@H](O)[C@H](O)CO)O[C@](OP(=O)([O-])OC[C@H]2O[C@@H](n3ccc(N)nc3=O)[C@H](O)[C@@H]2O)(C(=O)[O-])C[C@@H]1O
Right side:
- a ganglioside GT1a alpha [N-acetyl-α-neuraminosyl-(2→3)-β-D-galactosyl-(1→3)-[N-acetyl-α-neuraminosyl-(2→6)]-N-acetyl-β-D-galactosaminyl-(1→4)-[N-acetyl-α-neuraminosyl-(2→3)]-β-D-galactosyl-(1→4)-β-D-glucosyl-(1↔1')-ceramide(3−)]: CHEBI:141724; formula C63H98N5O47R2, charge -3; SMILES [1*][C@@H](O)[C@H](CO[C@@H]1O[C@H](CO)[C@@H](O[C@@H]2O[C@H](CO)[C@H](O[C@@H]3O[C@H](CO[C@]4(C(=O)[O-])C[C@H](O)[C@@H](NC(C)=O)[C@H]([C@H](O)[C@H](O)CO)O4)[C@H](O)[C@H](O[C@@H]4O[C@H](CO)[C@H](O)[C@H](O[C@]5(C(=O)[O-])C[C@H](O)[C@@H](NC(C)=O)[C@H]([C@H](O)[C@H](O)CO)O5)[C@H]4O)[C@H]3NC(C)=O)[C@H](O[C@]3(C(=O)[O-])C[C@H](O)[C@@H](NC(C)=O)[C@H]([C@H](O)[C@H](O)CO)O3)[C@H]2O)[C@H](O)[C@H]1O)NC([2*])=O
- CMP [cytidine 5'-monophosphate(2−)]: CHEBI:60377; formula C9H12N3O8P, charge -2; SMILES Nc1ccn([C@@H]2O[C@H](COP(=O)([O-])[O-])[C@@H](O)[C@H]2O)c(=O)n1
- H(+) [hydron]: CHEBI:15378; formula H, charge 1; SMILES [H+]
Reaction SMILES (left to right): [1*][C@@H](O)[C@H](CO[C@@H]1O[C@H](CO)[C@@H](O[C@@H]2O[C@H](CO)[C@H](O[C@@H]3O[C@H](CO[C@]4(C(=O)[O-])C[C@H](O)[C@@H](NC(C)=O)[C@]([H])([C@H](O)[C@H](O)CO)O4)[C@H](O)[C@H](O[C@@H]4O[C@H](CO)[C@H](O)[C@H](O[C@]5(C(=O)[O-])C[C@H](O)[C@@H](NC(C)=O)[C@]([H])([C@H](O)[C@H](O)CO)O5)[C@H]4O)[C@H]3NC(C)=O)[C@H](O)[C@H]2O)[C@H](O)[C@H]1O)NC([2*])=O.[H][C@@]1([C@H](O)[C@H](O)CO)O[C@](OP(=O)([O-])OC[C@H]2O[C@@H](N3C=CC(N)=NC3=O)[C@H](O)[C@@H]2O)(C(=O)[O-])C[C@H](O)[C@H]1NC(C)=O>>[1*][C@@H](O)[C@H](CO[C@@H]1O[C@H](CO)[C@@H](O[C@@H]2O[C@H](CO)[C@H](O[C@@H]3O[C@H](CO[C@]4(C(=O)[O-])C[C@H](O)[C@@H](NC(C)=O)[C@]([H])([C@H](O)[C@H](O)CO)O4)[C@H](O)[C@H](O[C@@H]4O[C@H](CO)[C@H](O)[C@H](O[C@]5(C(=O)[O-])C[C@H](O)[C@@H](NC(C)=O)[C@]([H])([C@H](O)[C@H](O)CO)O5)[C@H]4O)[C@H]3NC(C)=O)[C@H](O[C@]3(C(=O)[O-])C[C@H](O)[C@@H](NC(C)=O)[C@]([H])([C@H](O)[C@H](O)CO)O3)[C@H]2O)[C@H](O)[C@H]1O)NC([2*])=O.NC1=NC(=O)N([C@@H]2O[C@H](COP(=O)([O-])[O-])[C@@H](O)[C@H]2O)C=C1.[H+]
Status: preliminary, chemically balanced.

These participants make up RHEA:79195: a ganglioside GD1alpha + CMP-N-acetyl-beta-neuraminate = a ganglioside GT1a alpha + CMP + H(+)
Comment: Both compounds have been experimentally shown but not their conversion. Based on the alpha-2,3-sialyltransferase catalytic activity of ST3GAL5 (Q9UNP4) we infer this reaction takes place.
General form of 1 reaction(s):
- a ganglioside GD1alpha (d18:1(4E)) + CMP-N-acetyl-beta-neuraminate = a ganglioside GT1aalpha (d18:1(4E)) + CMP + H(+) (RHEA:79803)
